SULT1A2 (Homo sapiens): relations recorded in Recon X
Pathway Commons derived these pairs by rule from the database's reactions. Any PMIDs belong to those reactions, and may not test the pair.

SULT1A2 catalyses a step that follows the step catalysed by PAPSS1 [PMID 447677, 8697101, 9566739, 9576487, 9668121, 9771708 and 8 more]; PAPSS2 [PMID 447677, 8697101, 9566739, 9576487, 9668121, 9771708 and 8 more]; PRDX6 [PMID 9164836, 11535246, 15293241]; SLC22A2 [PMID 11535246, 12883891, 15293241]; SLC22A3 [PMID 11535246, 12883891, 15293241]; SLC35B2 [PMID 11535246, 12716889, 15293241]; SLC6A2 [PMID 11535246, 12719981, 15293241]; SLC6A3 [PMID 11535246, 12719981, 15293241].
SULT1A2 catalyses a step that precedes the step catalysed by BPNT1 [PMID 447677, 8697101, 9566739, 9852044, 10224133, 11154739 and 4 more].
SULT1A2 controls consumption of 3'-phosphonato-5'-adenylyl sulfate(4-) [PMID 447677, 8697101, 9566739, 9852044, 11154739, 11535246 and 3 more]; 4-nitrophenolate [PMID 11535246, 15293241]; dopaminium(1+) [PMID 11535246, 15293241].
SULT1A2 controls production of 4-nitrophenyl hydrogen sulfate [PMID 8697101, 9566739, 9852044, 11535246, 12039030, 15293241]; adenosine 3',5'-bismonophosphate(4-) [PMID 447677, 8697101, 9566739, 9852044, 11154739, 11535246 and 3 more]; dopamine 3-O-sulfate [PMID 11535246, 15293241].